SBML model, repository sybila/biodivine-boolean-models: Pyrimidine deprivation

Organism: Homo sapiens


Species
- IFNB1_space_expression_space_complex_complex: symbol csa8; levels 0-1
- cGAMP:STING_complex_Perinuclear_space_Golgi: symbol csa4; levels 0-1; GO:1990231
- cGAMP:STING_complex_Endoplamatic_space_reticulum: symbol csa3; levels 0-1; GO:1990231
- NF-kB_complex: symbol csa19; levels 0-1; fixed; GO:0071159
- cGAMP:STING:LC3_complex: symbol csa13; levels 0-1
- cGAS:dsDNA_complex: symbol csa1; levels 0-1; Ensembl ENSG00000164430; hgnc 21367; GeneID 115004; UniProt Q8N884 CGAS; hgnc CGAS; refseq NM_138441
- STING:TBK1_complex_Perinuclear_space_Golgi: symbol csa20; levels 0-1
- cGAMP-STING_complex: symbol csa11; levels 0-1
- STING:TBK1_complex_Endolysozome: symbol csa5; levels 0-1; hgnc TBK1; Ensembl ENSG00000183735; UniProt Q9UHD2 TBK1; refseq NM_013254; hgnc 11584; GeneID 29110
- MRE11:RAD50:DNA_complex_Endoplamatic_space_reticulum: symbol csa24; levels 0-1; GeneID 10111; refseq NM_005732; UniProt Q92878 RAD50; hgnc RAD50; Ensembl ENSG00000113522; hgnc 9816; hgnc MRE11; GeneID 4361
- MRE11:RAD50:DNA_complex_Pulmonary_space_endothelial_space_cell: symbol csa10; levels 0-1; GeneID 10111; refseq NM_005732; UniProt Q92878 RAD50; hgnc RAD50; Ensembl ENSG00000113522; hgnc 9816; hgnc MRE11; GeneID 4361
- ribonucleoside-diphosphate reductase_complex: symbol csa25; levels 0-1; fixed; GO:0005971
- cytidine_simple_molecule: symbol sa31; levels 0-1; fixed; CHEBI:17562
- H2O_simple_molecule_Pulmonary_space_endothelial_space_cell: symbol sa8; levels 0-1; fixed; CHEBI:15377
- TBK1: symbol sa80; levels 0-1; fixed; hgnc TBK1; Ensembl ENSG00000183735; UniProt Q9UHD2 TBK1; refseq NM_013254; hgnc 11584; GeneID 29110
- cGAS: symbol sa78; levels 0-1; fixed; Ensembl ENSG00000164430; hgnc 21367; GeneID 115004; UniProt Q8N884 CGAS; hgnc CGAS; refseq NM_138441
- UMP_simple_molecule: symbol sa27; levels 0-1; CHEBI:57865
- cGAMP_simple_molecule: symbol sa83; levels 0-1; CHEBI:75947
- dTYMK: symbol sa61; levels 0-1; fixed; UniProt P23919 DTYMK; hgnc HGNC:3061
- WIPI2: symbol sa93; levels 0-1; fixed; refseq NM_015610; hgnc 32225; hgnc WIPI2; Ensembl ENSG00000157954; GeneID 26100; UniProt Q9Y4P8 WIPI2
- RNA_space_biosynthesis_phenotype: symbol sa140; levels 0-1; GO:0032774
- virus_space_replication_phenotype: symbol sa143; levels 0-1; fixed; GO:0019079
- H2O_simple_molecule_Pulmonary_space_endothelial_space_cell: symbol sa18; levels 0-1; CHEBI:15377
- dCDP_simple_molecule: symbol sa46; levels 0-1; CHEBI:28846
- L-Asp_simple_molecule: symbol sa16; levels 0-1; fixed; CHEBI:29991
- UDP_simple_molecule: symbol sa35; levels 0-1; CHEBI:17659
- DNA_space_biosynthesis_phenotype: symbol sa141; levels 0-1; fixed; GO:0071897
- dTMP_simple_molecule: symbol sa58; levels 0-1; CHEBI:17013
- DCTD: symbol sa57; levels 0-1; fixed; UniProt P32321 DCTD; hgnc HGNC:2710
- IFNA1_Pulmonary_space_endothelial_space_cell: symbol sa90; levels 0-1; hgnc IFNA1; GeneID 3439; refseq NM_024013; UniProt P01562 IFNA1; hgnc 5417; Ensembl ENSG00000197919
- Pi_simple_molecule_Pulmonary_space_endothelial_space_cell: symbol sa14; levels 0-1; CHEBI:18367
- (S)-dihydroorotate_simple_molecule: symbol sa4; levels 0-1; CHEBI:30864
- ADP_simple_molecule: symbol sa13; levels 0-1; CHEBI:16761
- ATP_simple_molecule_Pulmonary_space_endothelial_space_cell: symbol sa81; levels 0-1; fixed; CHEBI:15422
- CDA: symbol sa32; levels 0-1; fixed; UniProt P32320 CDA; GeneID 978; refseq NM_001785; Ensembl ENSG00000158825; hgnc CDA; hgnc 1712
- dUMP_simple_molecule: symbol sa52; levels 0-1; CHEBI:17622
- N-carbamoyl-L-aspartate_simple_molecule: symbol sa3; levels 0-1; CHEBI:32814
- UCK2: symbol sa33; levels 0-1; fixed; UniProt Q9HA47 UCK1; hgnc HGNC:12562
- DCTPP1: symbol sa56; levels 0-1; fixed; UniProt Q9H773 DCTPP1; hgnc HGNC:28777
- NME1_Pulmonary_space_endothelial_space_cell: symbol sa42; levels 0-1; fixed; UniProt P15531 NME1; hgnc 7849
- CMP_simple_molecule: symbol sa34; levels 0-1; CHEBI:17361
- CMPK: symbol sa39; levels 0-1; fixed; UniProt P30085 CMPK1; hgnc HGNC:18170
- CDP_simple_molecule: symbol sa36; levels 0-1; CHEBI:17239
- SAR1A: symbol sa92; levels 0-1; fixed; UniProt Q9NR31 SAR1A; Ensembl ENSG00000079332; hgnc 10534; hgnc SAR1A; refseq NM_001142648; GeneID 56681
- HCO3-simple_molecule: symbol sa7; levels 0-1; fixed; CHEBI:17544
- CoQ_simple_molecule: symbol sa21; levels 0-1; fixed; CHEBI:16389
- UMPS: symbol sa25; levels 0-1; fixed; GeneID 7372; refseq NM_000373; hgnc UMPS; hgnc 12563; Ensembl ENSG00000114491; UniProt P11172 UMPS
- IFNB1_default_compartment: symbol sa87; levels 0-1; Ensembl ENSG00000171855; hgnc IFNB1; hgnc 5434; UniProt P01574 IFNB1; refseq NM_002176; GeneID 3456
- CAD: symbol sa19; levels 0-1; fixed; refseq NM_001306079; hgnc 1424; hgnc CAD; UniProt P27708 CAD; GeneID 790; Ensembl ENSG00000084774
- CTPS1: symbol sa43; levels 0-1; fixed; hgnc HGNC:2519; UniProt P17812 CTPS1
- DNA_gene: symbol sa142; levels 0-1
- dTDP_simple_molecule: symbol sa60; levels 0-1; CHEBI:18075
- dsDNA_simple_molecule: symbol sa77; levels 0-1; CHEBI:75909
- IFNA1_rna: symbol sa88; levels 0-1; hgnc IFNA1; GeneID 3439; refseq NM_024013; UniProt P01562 IFNA1; hgnc 5417; Ensembl ENSG00000197919
- TYMS: symbol sa59; levels 0-1; fixed; UniProt P04818 TYMS; hgnc HGNC:12441
- UTP_simple_molecule: symbol sa40; levels 0-1; CHEBI:15713
- dTTP_simple_molecule: symbol sa62; levels 0-1; CHEBI:18077
- PPi_simple_molecule: symbol sa28; levels 0-1; CHEBI:18361
- STING_Endoplamatic_space_reticulum: symbol sa98; levels 0-1; fixed; UniProt Q86WV6 STING1; hgnc HGNC:27962
- L-Glu_simple_molecule: symbol sa10; levels 0-1; CHEBI:16015
- uridine_simple_molecule: symbol sa30; levels 0-1; CHEBI:16704
- IFNB1_Pulmonary_space_endothelial_space_cell: symbol sa91; levels 0-1; Ensembl ENSG00000171855; hgnc IFNB1; hgnc 5434; UniProt P01574 IFNB1; refseq NM_002176; GeneID 3456
- H+simple_molecule: symbol sa17; levels 0-1; fixed; CHEBI:15378
- P1788_simple_molecule: symbol sa64; levels 0-1; fixed
- IFNA1_default_compartment: symbol sa86; levels 0-1; hgnc IFNA1; GeneID 3439; refseq NM_024013; UniProt P01562 IFNA1; hgnc 5417; Ensembl ENSG00000197919
- DUT: symbol sa54; levels 0-1; fixed; hgnc HGNC:3078; UniProt P33316 DUT
- CAP_simple_molecule: symbol sa2; levels 0-1; CHEBI:17672
- dCMP_simple_molecule: symbol sa53; levels 0-1; CHEBI:15918
- PRPP_simple_molecule: symbol sa29; levels 0-1; fixed; CHEBI:17111
- NME1_Pulmonary_space_endothelial_space_cell: symbol sa51; levels 0-1; fixed; UniProt P15531 NME1; hgnc 7849
- STING_Perinuclear_space_Golgi: symbol sa100; levels 0-1; UniProt Q86WV6 STING1
- GTP_simple_molecule: symbol sa82; levels 0-1; fixed; CHEBI:15996
- Teriflunomide_drug: symbol sa76; levels 0-1; fixed
- dCTP_simple_molecule: symbol sa48; levels 0-1; CHEBI:16311
- IRF3_phosphorylated: symbol sa85; levels 0-1; hgnc 6118; UniProt Q14653 IRF3; Ensembl ENSG00000126456; refseq NM_001571; hgnc IRF3; GeneID 3661
- ATP_simple_molecule_Pulmonary_space_endothelial_space_cell: symbol sa9; levels 0-1; fixed; CHEBI:15422
- QH2_simple_molecule: symbol sa20; levels 0-1; CHEBI:17976
- orotidine_space_5'-monophosphate_simple_molecule: symbol sa23; levels 0-1; CHEBI:15842
- dUTP_simple_molecule: symbol sa47; levels 0-1; CHEBI:17625
- orotate_simple_molecule: symbol sa6; levels 0-1; CHEBI:30839
- CO2_simple_molecule: symbol sa26; levels 0-1; CHEBI:16526
- CTP_simple_molecule: symbol sa41; levels 0-1; CHEBI:17677
- dihydroorotate_space_dehydrogenase_space_holoenzyme_simple_molecule: symbol sa22; levels 0-1; fixed; GeneID 1723; hgnc HGNC:2867; hgnc DHODH
- L-Gln_simple_molecule: symbol sa1; levels 0-1; fixed; CHEBI:18050
- dUDP_simple_molecule: symbol sa45; levels 0-1; CHEBI:28850
- Pi_simple_molecule_Pulmonary_space_endothelial_space_cell: symbol sa15; levels 0-1; CHEBI:18367
- MRE11: symbol sa96; levels 0-1; fixed; hgnc MRE11; GeneID 4361; UniProt P49959 MRE11; Ensembl ENSG00000020922; refseq NM_005591; hgnc 7230
- IFNB1_rna: symbol sa89; levels 0-1; Ensembl ENSG00000171855; hgnc IFNB1; hgnc 5434; UniProt P01574 IFNB1; refseq NM_002176; GeneID 3456
- RTC and transcription pw_phenotype: symbol sa162; levels 0-1
- DNA damage_phenotype: symbol sa163; levels 0-1
- HCoVs Type I Ifn signalling(WP4868)_phenotype: symbol sa175; levels 0-1
- Interferon 1 pathway_phenotype: symbol sa176; levels 0-1
- HCoVs autophagy (WP4863)_phenotype: symbol sa177; levels 0-1
- HCoVs IFN induction WP4880_phenotype: symbol sa178; levels 0-1

Logical rules
- IFNB1_space_expression_space_complex_complex: level 1 if csa19 = 1 and sa85 = 1; otherwise 0
   inputs: NF-kB_complex (activates), IRF3_phosphorylated (activates)
- cGAMP:STING_complex_Perinuclear_space_Golgi: level 1 if csa3 = 1; otherwise 0
   inputs: cGAMP:STING_complex_Endoplamatic_space_reticulum (activates)
   PMID 27324217
- cGAMP:STING_complex_Endoplamatic_space_reticulum: level 1 if sa83 = 1 and sa98 = 1; otherwise 0
   inputs: cGAMP_simple_molecule (activates), STING_Endoplamatic_space_reticulum (activates)
- cGAMP:STING:LC3_complex: level 1 if sa93 = 1 or csa11 = 1; otherwise 0
   inputs: WIPI2 (activates), cGAMP-STING_complex (activates)
   PMID 30842662, PMID 29241549
- cGAS:dsDNA_complex: level 1 if sa77 = 1 and sa78 = 1; otherwise 0
   inputs: dsDNA_simple_molecule (activates), cGAS (activates)
- STING:TBK1_complex_Perinuclear_space_Golgi: level 1 if sa80 = 1 and csa4 = 1 or sa80 = 1 and sa100 = 1; otherwise 0
   inputs: TBK1 (activates), cGAMP:STING_complex_Perinuclear_space_Golgi (activates), STING_Perinuclear_space_Golgi (activates)
   PMID 25636800
- cGAMP-STING_complex: level 1 if csa3 = 1 and sa92 = 1; otherwise 0
   inputs: cGAMP:STING_complex_Endoplamatic_space_reticulum (activates), SAR1A (activates)
- STING:TBK1_complex_Endolysozome: level 1 if csa20 = 1; otherwise 0
   inputs: STING:TBK1_complex_Perinuclear_space_Golgi (activates)
   PMID 30842662, PMID 29241549
- MRE11:RAD50:DNA_complex_Endoplamatic_space_reticulum: level 1 if csa10 = 1; otherwise 0
   inputs: MRE11:RAD50:DNA_complex_Pulmonary_space_endothelial_space_cell (activates)
   PMID 23388631
- MRE11:RAD50:DNA_complex_Pulmonary_space_endothelial_space_cell: level 1 if sa77 = 1 and sa96 = 1; otherwise 0
   inputs: dsDNA_simple_molecule (activates), MRE11 (activates)
   PMID 23388631
- UMP_simple_molecule: level 1 if sa30 = 1 and sa33 = 1 or sa23 = 1 and sa25 = 1; otherwise 0
   inputs: uridine_simple_molecule (activates), UCK2 (activates), orotidine_space_5'-monophosphate_simple_molecule (activates), UMPS (activates)
   PMID 15130468
   Reaction (id=reaction_glyph_7__reaction_73577, name=L-glutamine + 2 ATP + HCO3- + H2O => carbamoyl phosphate + L-glutamate + 2 ADP + orthophosphate; R-HSA-8956320_pyrimidine_biosynth-fixed.xml) The synthesis of carbamoyl phosphate from glutamine, bicarbonate, and ATP is catalyzed by the carbamoyl-phosphate synthase (glutamine-hydrolyzing) activity of cytosolic trifunctional CAD (carbamoyl-phosphate synthetase 2, aspartate transcarbamylase, and dihydroorotase) protein (Ito and Uchino 1973; Iwahana et al. 1996). The purified human protein is active in several different oligomerization states, as
- cGAMP_simple_molecule: level 1 if sa81 = 1 and sa82 = 1 and csa1 = 1; otherwise 0
   inputs: ATP_simple_molecule_Pulmonary_space_endothelial_space_cell (sa81) (activates), GTP_simple_molecule (activates), cGAS:dsDNA_complex (activates)
   PMID 29622565
- RNA_space_biosynthesis_phenotype: level 1 if sa162 = 1; otherwise 0
   inputs: RTC and transcription pw_phenotype (activates)
   PMID 32531208
- H2O_simple_molecule_Pulmonary_space_endothelial_space_cell (sa18): level 1 if sa3 = 1 and sa17 = 1 and sa19 = 1; otherwise 0
   inputs: N-carbamoyl-L-aspartate_simple_molecule (activates), H+simple_molecule (activates), CAD (activates)
   Reaction (id=reaction_glyph_7__reaction_73577, name=L-glutamine + 2 ATP + HCO3- + H2O => carbamoyl phosphate + L-glutamate + 2 ADP + orthophosphate; R-HSA-8956320_pyrimidine_biosynth-fixed.xml) The synthesis of carbamoyl phosphate from glutamine, bicarbonate, and ATP is catalyzed by the carbamoyl-phosphate synthase (glutamine-hydrolyzing) activity of cytosolic trifunctional CAD (carbamoyl-phosphate synthetase 2, aspartate transcarbamylase, and dihydroorotase) protein (Ito and Uchino 1973; Iwahana et al. 1996). The purified human protein is active in several different oligomerization states, as
- dCDP_simple_molecule: level 1 if sa36 = 1 and csa25 = 1; otherwise 0
   inputs: CDP_simple_molecule (activates), ribonucleoside-diphosphate reductase_complex (activates)
   PMID 24809024
- UDP_simple_molecule: level 1 if sa27 = 1 and sa39 = 1; otherwise 0
   inputs: UMP_simple_molecule (activates), CMPK (activates)
   PMID 10462544
- dTMP_simple_molecule: level 1 if sa52 = 1 and sa59 = 1; otherwise 0
   inputs: dUMP_simple_molecule (activates), TYMS (activates)
   PMID 3099389
- IFNA1_Pulmonary_space_endothelial_space_cell: level 1 if sa88 = 1; otherwise 0
   inputs: IFNA1_rna (activates)
- Pi_simple_molecule_Pulmonary_space_endothelial_space_cell (sa14): level 1 if sa1 = 1 and sa7 = 1 and sa8 = 1 and sa9 = 1 and sa19 = 1; otherwise 0
   inputs: L-Gln_simple_molecule (activates), HCO3-simple_molecule (activates), H2O_simple_molecule_Pulmonary_space_endothelial_space_cell (sa8) (activates), ATP_simple_molecule_Pulmonary_space_endothelial_space_cell (sa9) (activates), CAD (activates)
   Reaction (id=reaction_glyph_7__reaction_73577, name=L-glutamine + 2 ATP + HCO3- + H2O => carbamoyl phosphate + L-glutamate + 2 ADP + orthophosphate; R-HSA-8956320_pyrimidine_biosynth-fixed.xml) The synthesis of carbamoyl phosphate from glutamine, bicarbonate, and ATP is catalyzed by the carbamoyl-phosphate synthase (glutamine-hydrolyzing) activity of cytosolic trifunctional CAD (carbamoyl-phosphate synthetase 2, aspartate transcarbamylase, and dihydroorotase) protein (Ito and Uchino 1973; Iwahana et al. 1996). The purified human protein is active in several different oligomerization states, as
- (S)-dihydroorotate_simple_molecule: level 1 if sa3 = 1 and sa17 = 1 and sa19 = 1; otherwise 0
   inputs: N-carbamoyl-L-aspartate_simple_molecule (activates), H+simple_molecule (activates), CAD (activates)
   Reaction (id=reaction_glyph_7__reaction_73577, name=L-glutamine + 2 ATP + HCO3- + H2O => carbamoyl phosphate + L-glutamate + 2 ADP + orthophosphate; R-HSA-8956320_pyrimidine_biosynth-fixed.xml) The synthesis of carbamoyl phosphate from glutamine, bicarbonate, and ATP is catalyzed by the carbamoyl-phosphate synthase (glutamine-hydrolyzing) activity of cytosolic trifunctional CAD (carbamoyl-phosphate synthetase 2, aspartate transcarbamylase, and dihydroorotase) protein (Ito and Uchino 1973; Iwahana et al. 1996). The purified human protein is active in several different oligomerization states, as
- ADP_simple_molecule: level 1 if sa1 = 1 and sa7 = 1 and sa8 = 1 and sa9 = 1 and sa19 = 1; otherwise 0
   inputs: L-Gln_simple_molecule (activates), HCO3-simple_molecule (activates), H2O_simple_molecule_Pulmonary_space_endothelial_space_cell (sa8) (activates), ATP_simple_molecule_Pulmonary_space_endothelial_space_cell (sa9) (activates), CAD (activates)
   Reaction (id=reaction_glyph_7__reaction_73577, name=L-glutamine + 2 ATP + HCO3- + H2O => carbamoyl phosphate + L-glutamate + 2 ADP + orthophosphate; R-HSA-8956320_pyrimidine_biosynth-fixed.xml) The synthesis of carbamoyl phosphate from glutamine, bicarbonate, and ATP is catalyzed by the carbamoyl-phosphate synthase (glutamine-hydrolyzing) activity of cytosolic trifunctional CAD (carbamoyl-phosphate synthetase 2, aspartate transcarbamylase, and dihydroorotase) protein (Ito and Uchino 1973; Iwahana et al. 1996). The purified human protein is active in several different oligomerization states, as
- dUMP_simple_molecule: level 1 if sa47 = 1 and sa54 = 1 or sa53 = 1 and sa57 = 1; otherwise 0
   inputs: dUTP_simple_molecule (activates), DUT (activates), dCMP_simple_molecule (activates), DCTD (activates)
   PMID 18837522
- N-carbamoyl-L-aspartate_simple_molecule: level 1 if sa2 = 1 and sa16 = 1 and sa19 = 1; otherwise 0
   inputs: CAP_simple_molecule (activates), L-Asp_simple_molecule (activates), CAD (activates)
   Reaction (id=reaction_glyph_7__reaction_73577, name=L-glutamine + 2 ATP + HCO3- + H2O => carbamoyl phosphate + L-glutamate + 2 ADP + orthophosphate; R-HSA-8956320_pyrimidine_biosynth-fixed.xml) The synthesis of carbamoyl phosphate from glutamine, bicarbonate, and ATP is catalyzed by the carbamoyl-phosphate synthase (glutamine-hydrolyzing) activity of cytosolic trifunctional CAD (carbamoyl-phosphate synthetase 2, aspartate transcarbamylase, and dihydroorotase) protein (Ito and Uchino 1973; Iwahana et al. 1996). The purified human protein is active in several different oligomerization states, as
- CMP_simple_molecule: level 1 if sa31 = 1 and sa33 = 1; otherwise 0
   inputs: cytidine_simple_molecule (activates), UCK2 (activates)
   PMID 15130468
- CDP_simple_molecule: level 1 if sa34 = 1 and sa39 = 1; otherwise 0
   inputs: CMP_simple_molecule (activates), CMPK (activates)
   PMID 10462544
- IFNB1_default_compartment: level 1 if sa91 = 1; otherwise 0
   inputs: IFNB1_Pulmonary_space_endothelial_space_cell (activates)
- DNA_gene: level 1 if sa77 = 1 and sa62 = 1 and sa141 = 1 and sa143 = 0; otherwise 0
   inputs: dsDNA_simple_molecule (activates), dTTP_simple_molecule (activates), DNA_space_biosynthesis_phenotype (activates), virus_space_replication_phenotype (inhibits)
- dTDP_simple_molecule: level 1 if sa58 = 1 and sa61 = 1; otherwise 0
   inputs: dTMP_simple_molecule (activates), dTYMK (activates)
   PMID 8024690
- dsDNA_simple_molecule: level 1 if sa163 = 1; otherwise 0
   inputs: DNA damage_phenotype (activates)
- IFNA1_rna: level 1 if csa8 = 1; otherwise 0
   inputs: IFNB1_space_expression_space_complex_complex (activates)
   PMID 16979567
- UTP_simple_molecule: level 1 if sa35 = 1 and sa42 = 1; otherwise 0
   inputs: UDP_simple_molecule (activates), NME1_Pulmonary_space_endothelial_space_cell (sa42) (activates)
   PMID 28458037
- dTTP_simple_molecule: level 1 if sa60 = 1; otherwise 0
   inputs: dTDP_simple_molecule (activates)
- PPi_simple_molecule: level 1 if sa6 = 1 and sa29 = 1 and sa25 = 1; otherwise 0
   inputs: orotate_simple_molecule (activates), PRPP_simple_molecule (activates), UMPS (activates)
   Reaction (id=reaction_glyph_7__reaction_73577, name=L-glutamine + 2 ATP + HCO3- + H2O => carbamoyl phosphate + L-glutamate + 2 ADP + orthophosphate; R-HSA-8956320_pyrimidine_biosynth-fixed.xml) The synthesis of carbamoyl phosphate from glutamine, bicarbonate, and ATP is catalyzed by the carbamoyl-phosphate synthase (glutamine-hydrolyzing) activity of cytosolic trifunctional CAD (carbamoyl-phosphate synthetase 2, aspartate transcarbamylase, and dihydroorotase) protein (Ito and Uchino 1973; Iwahana et al. 1996). The purified human protein is active in several different oligomerization states, as
- L-Glu_simple_molecule: level 1 if sa1 = 1 and sa7 = 1 and sa8 = 1 and sa9 = 1 and sa19 = 1; otherwise 0
   inputs: L-Gln_simple_molecule (activates), HCO3-simple_molecule (activates), H2O_simple_molecule_Pulmonary_space_endothelial_space_cell (sa8) (activates), ATP_simple_molecule_Pulmonary_space_endothelial_space_cell (sa9) (activates), CAD (activates)
   Reaction (id=reaction_glyph_7__reaction_73577, name=L-glutamine + 2 ATP + HCO3- + H2O => carbamoyl phosphate + L-glutamate + 2 ADP + orthophosphate; R-HSA-8956320_pyrimidine_biosynth-fixed.xml) The synthesis of carbamoyl phosphate from glutamine, bicarbonate, and ATP is catalyzed by the carbamoyl-phosphate synthase (glutamine-hydrolyzing) activity of cytosolic trifunctional CAD (carbamoyl-phosphate synthetase 2, aspartate transcarbamylase, and dihydroorotase) protein (Ito and Uchino 1973; Iwahana et al. 1996). The purified human protein is active in several different oligomerization states, as
- uridine_simple_molecule: level 1 if sa31 = 1 and sa32 = 1; otherwise 0
   inputs: cytidine_simple_molecule (activates), CDA (activates)
   PMID 7923172, PMID 15689149
- IFNB1_Pulmonary_space_endothelial_space_cell: level 1 if sa89 = 1; otherwise 0
   inputs: IFNB1_rna (activates)
- IFNA1_default_compartment: level 1 if sa90 = 1; otherwise 0
   inputs: IFNA1_Pulmonary_space_endothelial_space_cell (activates)
- CAP_simple_molecule: level 1 if sa1 = 1 and sa7 = 1 and sa8 = 1 and sa9 = 1 and sa19 = 1; otherwise 0
   inputs: L-Gln_simple_molecule (activates), HCO3-simple_molecule (activates), H2O_simple_molecule_Pulmonary_space_endothelial_space_cell (sa8) (activates), ATP_simple_molecule_Pulmonary_space_endothelial_space_cell (sa9) (activates), CAD (activates)
   Reaction (id=reaction_glyph_7__reaction_73577, name=L-glutamine + 2 ATP + HCO3- + H2O => carbamoyl phosphate + L-glutamate + 2 ADP + orthophosphate; R-HSA-8956320_pyrimidine_biosynth-fixed.xml) The synthesis of carbamoyl phosphate from glutamine, bicarbonate, and ATP is catalyzed by the carbamoyl-phosphate synthase (glutamine-hydrolyzing) activity of cytosolic trifunctional CAD (carbamoyl-phosphate synthetase 2, aspartate transcarbamylase, and dihydroorotase) protein (Ito and Uchino 1973; Iwahana et al. 1996). The purified human protein is active in several different oligomerization states, as
- dCMP_simple_molecule: level 1 if sa48 = 1 and sa56 = 1; otherwise 0
   inputs: dCTP_simple_molecule (activates), DCTPP1 (activates)
   PMID 13788541
- STING_Perinuclear_space_Golgi: level 1 if sa98 = 1 and csa24 = 1; otherwise 0
   inputs: STING_Endoplamatic_space_reticulum (activates), MRE11:RAD50:DNA_complex_Endoplamatic_space_reticulum (activates)
   PMID 23388631
- dCTP_simple_molecule: level 1 if sa46 = 1 and sa51 = 1; otherwise 0
   inputs: dCDP_simple_molecule (activates), NME1_Pulmonary_space_endothelial_space_cell (sa51) (activates)
   PMID 17827303
- IRF3_phosphorylated: level 1 if csa5 = 1; otherwise 0
   inputs: STING:TBK1_complex_Endolysozome (activates)
   PMID 22394562, PMID 25636800
- QH2_simple_molecule: level 1 if sa4 = 1 and sa21 = 1 and sa22 = 1 and sa64 = 0 and sa76 = 0; otherwise 0
   inputs: (S)-dihydroorotate_simple_molecule (activates), CoQ_simple_molecule (activates), dihydroorotate_space_dehydrogenase_space_holoenzyme_simple_molecule (activates), P1788_simple_molecule (inhibits), Teriflunomide_drug (inhibits)
   Reaction (id=reaction_glyph_7__reaction_73577, name=L-glutamine + 2 ATP + HCO3- + H2O => carbamoyl phosphate + L-glutamate + 2 ADP + orthophosphate; R-HSA-8956320_pyrimidine_biosynth-fixed.xml) The synthesis of carbamoyl phosphate from glutamine, bicarbonate, and ATP is catalyzed by the carbamoyl-phosphate synthase (glutamine-hydrolyzing) activity of cytosolic trifunctional CAD (carbamoyl-phosphate synthetase 2, aspartate transcarbamylase, and dihydroorotase) protein (Ito and Uchino 1973; Iwahana et al. 1996). The purified human protein is active in several different oligomerization states, as
- orotidine_space_5'-monophosphate_simple_molecule: level 1 if sa6 = 1 and sa29 = 1 and sa25 = 1; otherwise 0
   inputs: orotate_simple_molecule (activates), PRPP_simple_molecule (activates), UMPS (activates)
   Reaction (id=reaction_glyph_7__reaction_73577, name=L-glutamine + 2 ATP + HCO3- + H2O => carbamoyl phosphate + L-glutamate + 2 ADP + orthophosphate; R-HSA-8956320_pyrimidine_biosynth-fixed.xml) The synthesis of carbamoyl phosphate from glutamine, bicarbonate, and ATP is catalyzed by the carbamoyl-phosphate synthase (glutamine-hydrolyzing) activity of cytosolic trifunctional CAD (carbamoyl-phosphate synthetase 2, aspartate transcarbamylase, and dihydroorotase) protein (Ito and Uchino 1973; Iwahana et al. 1996). The purified human protein is active in several different oligomerization states, as
- dUTP_simple_molecule: level 1 if sa45 = 1 and sa51 = 1; otherwise 0
   inputs: dUDP_simple_molecule (activates), NME1_Pulmonary_space_endothelial_space_cell (sa51) (activates)
   PMID 17827303
- orotate_simple_molecule: level 1 if sa4 = 1 and sa21 = 1 and sa22 = 1 and sa64 = 0 and sa76 = 0; otherwise 0
   inputs: (S)-dihydroorotate_simple_molecule (activates), CoQ_simple_molecule (activates), dihydroorotate_space_dehydrogenase_space_holoenzyme_simple_molecule (activates), P1788_simple_molecule (inhibits), Teriflunomide_drug (inhibits)
   Reaction (id=reaction_glyph_7__reaction_73577, name=L-glutamine + 2 ATP + HCO3- + H2O => carbamoyl phosphate + L-glutamate + 2 ADP + orthophosphate; R-HSA-8956320_pyrimidine_biosynth-fixed.xml) The synthesis of carbamoyl phosphate from glutamine, bicarbonate, and ATP is catalyzed by the carbamoyl-phosphate synthase (glutamine-hydrolyzing) activity of cytosolic trifunctional CAD (carbamoyl-phosphate synthetase 2, aspartate transcarbamylase, and dihydroorotase) protein (Ito and Uchino 1973; Iwahana et al. 1996). The purified human protein is active in several different oligomerization states, as
- CO2_simple_molecule: level 1 if sa23 = 1 and sa25 = 1; otherwise 0
   inputs: orotidine_space_5'-monophosphate_simple_molecule (activates), UMPS (activates)
   Reaction (id=reaction_glyph_7__reaction_73577, name=L-glutamine + 2 ATP + HCO3- + H2O => carbamoyl phosphate + L-glutamate + 2 ADP + orthophosphate; R-HSA-8956320_pyrimidine_biosynth-fixed.xml) The synthesis of carbamoyl phosphate from glutamine, bicarbonate, and ATP is catalyzed by the carbamoyl-phosphate synthase (glutamine-hydrolyzing) activity of cytosolic trifunctional CAD (carbamoyl-phosphate synthetase 2, aspartate transcarbamylase, and dihydroorotase) protein (Ito and Uchino 1973; Iwahana et al. 1996). The purified human protein is active in several different oligomerization states, as
- CTP_simple_molecule: level 1 if sa40 = 1 and sa43 = 1 or sa36 = 1 and sa42 = 1; otherwise 0
   inputs: UTP_simple_molecule (activates), CTPS1 (activates), CDP_simple_molecule (activates), NME1_Pulmonary_space_endothelial_space_cell (sa42) (activates)
   PMID 5411547, PMID 28458037
- dUDP_simple_molecule: level 1 if sa35 = 1 and csa25 = 1; otherwise 0
   inputs: UDP_simple_molecule (activates), ribonucleoside-diphosphate reductase_complex (activates)
   PMID 24809024
- Pi_simple_molecule_Pulmonary_space_endothelial_space_cell (sa15): level 1 if sa2 = 1 and sa16 = 1 and sa19 = 1; otherwise 0
   inputs: CAP_simple_molecule (activates), L-Asp_simple_molecule (activates), CAD (activates)
   Reaction (id=reaction_glyph_7__reaction_73577, name=L-glutamine + 2 ATP + HCO3- + H2O => carbamoyl phosphate + L-glutamate + 2 ADP + orthophosphate; R-HSA-8956320_pyrimidine_biosynth-fixed.xml) The synthesis of carbamoyl phosphate from glutamine, bicarbonate, and ATP is catalyzed by the carbamoyl-phosphate synthase (glutamine-hydrolyzing) activity of cytosolic trifunctional CAD (carbamoyl-phosphate synthetase 2, aspartate transcarbamylase, and dihydroorotase) protein (Ito and Uchino 1973; Iwahana et al. 1996). The purified human protein is active in several different oligomerization states, as
- IFNB1_rna: level 1 if csa8 = 1; otherwise 0
   inputs: IFNB1_space_expression_space_complex_complex (activates)
   PMID 20610653
- RTC and transcription pw_phenotype: level 1 if sa41 = 1; otherwise 0
   inputs: CTP_simple_molecule (activates)
   PMID 32531208
- DNA damage_phenotype: level 1 if sa76 = 1; otherwise 0
   inputs: Teriflunomide_drug (activates)
   PMID 29221122
- HCoVs Type I Ifn signalling(WP4868)_phenotype: level 1 if sa87 = 1 or sa86 = 1; otherwise 0
   inputs: IFNB1_default_compartment (activates), IFNA1_default_compartment (activates)
- Interferon 1 pathway_phenotype: level 1 if sa87 = 1 or sa86 = 1; otherwise 0
   inputs: IFNB1_default_compartment (activates), IFNA1_default_compartment (activates)
- HCoVs autophagy (WP4863)_phenotype: level 1 if csa13 = 1; otherwise 0
   inputs: cGAMP:STING:LC3_complex (activates)
- HCoVs IFN induction WP4880_phenotype: level 1 if sa86 = 1 or sa87 = 1; otherwise 0
   inputs: IFNA1_default_compartment (activates), IFNB1_default_compartment (activates)